Ethionine (cpd08093) in ModelSEED biochemistry

formula C6H13NO2S, charge 0, mass 163.0; SMILES CCSCC[C@H]([NH3+])C(=O)[O-]; InChIKey GGLZPLKKBSSKCX-YFKPBYRVSA-N

Synonyms: D,L-ethionine; D-ethionine; L-ethionine

KEGG C11227; MetaCyc ETHIONINE

Formed in:
- H+ [outside] + Ethionine [outside] <=> H+ [inside] + Ethionine [inside] (rxn12541)